Curated chemical-gene interactions, Comparative Toxicogenomics Database
Organism: Mus musculus

The compound analog results in decreased activity of protein:
- Cyp1a1 (PMID 25374372)

Compound: N-(adamtan-1-yl)-1-pentyl-1H-indole-3-carboxamide (MeSH C584513)
